Chorismate synthase (gene AROC, UniProt A7HZN6, HMDBP12877); also called CS, 5-enolpyruvylshikimate-3-phosphate phospholyase

Organism: Campylobacter hominis ATCC BAA-381
EC: 4.2.3.5
Specific function: Catalyzes the anti-1,4-elimination of the C-3 phosphate and the C-6 proR hydrogen from 5-enolpyruvylshikimate-3-phosphate (EPSP) to yield chorismate, which is the branch point compound that serves as the starting substrate for the three terminal pathways of aromatic amino acid biosynthesis. This reaction introduces a second double bond into the aromatic ring system.
Domains: Chorismate_synt (PF01264)

Pathways:
Biosynthesis of amino acids (map01230); Biosynthesis of secondary metabolites (map01110); chorismate biosynthesis; Phenylalanine, tyrosine and tryptophan biosynthesis (map00400)

Associated metabolites:
D-Erythrose

Gene Ontology:
Biological process: cellular amino acid biosynthetic process; aromatic amino acid family biosynthetic process; chorismate biosynthetic process
Molecular function: chorismate synthase activity